SynGO synapse annotation of Src
Organism: Rattus norvegicus
Type: Gene Ontology causal activity model
Rationale: Fig. 2. Regulation of NMDA channel gating by endogenous Src. Literal: "To determine whether the endogenous kinase was Src itself, we studied the effects of anti-src1 (Fig. 2, A and B) (n 5 6 patches), which blocks selectively the function of this kinase (13). Administration of anti-src1 decreased NMDA channel gating with no change in single-channel conductance: Po, mean open time, and burst and cluster length were significantly reduced, and the open-time distribution was shifted toward shorter openings and the shut times toward longer closings. The effects of anti-src1 were prevented when it was incubated with the corresponding immunogen peptide, Src(40-58), for 30 min just before use (n 5 3 patches). Moreover, EPQ(pY)EEIPIA had no effect when applied to patches that had first been treated with anti-src1 (Fig. 2E) (n 5 5 patches). In addition, application of recombinant pp60c-src (1 U/ml; n 5 6 patches) increased Po to 257 +/- 100% of control, mean open time to 125 +/- 10%, burst length to 186 +/- 23%, and cluster length to 220 +/- 33%. These effects were prevented by boiling pp60c-src to heat-inactivate it just before use (n 5 4 patches). Together, these results indicated that NMDA channels were regulated by endogenous Src. Fig. 3A and B, SRC is associated to NMDA channel proteins. Literal: "To determine whether Src and NMDA channels are associated physically, we immunoprecipitated membrane proteins (14) with antibodies specific for the NR1 subunit of NMDA receptors (anti-NR1) or for Src (anti-Src). When we used nondenaturing conditions (15) to solubilize membrane proteins, immunoprecipation with anti-NR1 resulted in coprecipitation of Src (Fig. 3A). Conversely, immunoprecipitation with anti-Src resulted in coprecipitation of NR1 (Fig. 3B). In contrast, the K1 channel protein Kv3.1 (16) was not immunoprecipitated either by anti-Src or anti-NR1, indicating that precipitation of membrane proteins did not occur nonspecifically." Fig. 4D, synaptic NMDA currents are specifically regulated by endogenous SRC. Literal: "In other recordings, addition of anti-src1 or Src(40-58) significantly reduced the NMDA component of the mEPSCs, whereas sSrc(40-58) had no effect (Fig. 4D). The non-NMDA component of the mEPSCs was unaffected by EPQ(pY)EEIPIA, EPQYEEIPIA, anti-Src1 (n 5 6 cells), Src(40-58) (n 5 7 cells), or sSrc(40-58) (n 5 6 cells). The non-NMDA channels studied in this way were located at the same synapses as the NMDA channels (18); thus, even within the restricted space of a single postsynaptic site, Src appeared to regulate NMDA but not non-NMDA channels.". Experimental description: Rat primary cultures from spinal dorsal horn are used for the electrophysiological experiments. Literal from M&M: "Primary cultures from spinal dorsal horn were prepared from fetal Wistar rats [embryonic day 17 (E17) to E19] as described [M. W. Salter and J. L. Hicks, J. Neurosci. 14, 1563 (1994)]."
Gene products: Src

Annotated activities:
1. activity of Src [cell-based assay, direct assay, electrophysiology assay, patch-clamp recording, pharmacological assay: PMID 9005855]
   part of: obsolete regulation of postsynaptic neurotransmitter receptor activity (occurs in glutamatergic synapse (part of spinal cord)) [PMID 9005855]